catechol degradation I (meta-cleavage pathway)

Organisms with evidence: Pseudomonas putida, Escherichia coli str. K-12 substr. MG1655, Comamonas testosteroni CNB-1, Pseudomonas putida F1, Bordetella sp. 10d, Pseudomonas sp. CF600, Clostridium acetobutylicum ATCC 824, Salmonella enterica subsp. enterica serovar Typhimurium str. LT2, Chlamydomonas reinhardtii, Bilophila wadsworthia
Source: MetaCyc
The source copy stores no step order; order and directions below are inferred from shared metabolites.

Reaction steps:
1. catechol + oxygen => (2Z,4E)-2-hydroxy-6-oxohexa-2,4-dienoate + H+ (EC 1.13.11.2; CATECHOL-23-DIOXYGENASE-RXN)
   enzyme: catechol dioxygenase, gene not recorded
   enzyme: catechol 2,3-dioxygenase, gene not recorded
   enzyme: catechol 2,3-dioxygenase [Pseudomonas putida], encoded by xylE (P06622); cofactors: Fe2+
2. (2Z,4E)-2-hydroxy-6-oxohexa-2,4-dienoate + H2O => (2Z)-2-hydroxypenta-2,4-dienoate + formate + H+ (EC 3.7.1.9; 3.7.1.9-RXN)
   enzyme: 2-hydroxymuconic semialdehyde hydrolase [Pseudomonas putida], encoded by xylF (P23106)
3. (2Z)-2-hydroxypenta-2,4-dienoate + H2O => (S)-4-hydroxy-2-oxopentanoate (EC 4.2.1.80; 2-OXOPENT-4-ENOATE-HYDRATASE-RXN)
   enzyme: 2-oxopent-4-enoate hydratase, gene not recorded
   enzyme: 2-oxopent-4-enoate hydratase [Pseudomonas putida], encoded by xylJ (P23107), cmtF, todG
   enzyme: 2-oxopent-4-enoate hydratase [Escherichia coli], encoded by mhpD (b0350); cofactors: Mn2+; inhibited by oxalate; located in cytosol
   enzyme: 2-oxopent-4-enoate hydratase [Comamonas testosteroni], encoded by cnbE (Q38M38)
   enzyme: 2-oxopent-4-enoate hydratase, gene not recorded; cofactors: Mg2+; inhibited by Hg2+
   enzyme: 2-oxopent-4-enoate hydratase [Bordetella sp. 10d], encoded by ahdF
4. (S)-4-hydroxy-2-oxopentanoate <=> acetaldehyde + pyruvate (EC 4.1.3.39; MHPELY-RXN)
   enzyme: 4-hydroxy-2-oxovalerate aldolase, gene not recorded
   enzyme: 4-hydroxy-2-oxovalerate aldolase [Pseudomonas putida], encoded by todH (Pput_2873), xylK (P51019), cmtG
   enzyme: 4-hydroxy-2-oxovalerate aldolase [Pseudomonas sp. CF600], encoded by dmpG (P51016); activated by Mn2+ (allosteric); inhibited by Zn2+ (allosteric), NADH
   enzyme: 4-hydroxy-2-oxovalerate aldolase [Escherichia coli], encoded by mhpE (b0352); located in cytosol
5. acetaldehyde + coenzyme A + NAD+ <=> acetyl-CoA + NADH + H+ (EC 1.2.1.10; ACETALD-DEHYDROG-RXN)
   enzyme: acylating aldehyde dehydrogenase [Pseudomonas putida], encoded by todI (Q51949)
   enzyme: acetaldehyde dehydrogenase [Clostridium acetobutylicum], encoded by adhE (CA_P0162)
   enzyme: acetaldehyde dehydrogenase [Escherichia coli], encoded by adhE (b1241); cofactors: Fe2+; activated by a thiol, 3-pyridinecarboxaldehyde adenine dinucleotide, NAD+; inhibited by AMP (competitive), guaiacol, ADP-D-ribose, benzaldehyde (competitive), AMP; located in cytosol
   enzyme: acetaldehyde dehydrogenase (acetylating) [Salmonella enterica], encoded by eutE (STM2463)
   enzyme: acetaldehyde dehydrogenase (acetylating) [Escherichia coli], encoded by mhpF (b0351); inhibited by acetaldehyde (competitive); located in cytosol
   enzyme: acetaldehyde dehydrogenase [Chlamydomonas reinhardtii], encoded by ADH1 (A8JI07); located in chloroplast
   enzyme: acetaldehyde dehydrogenase [Escherichia coli], encoded by eutE (b2455); located in cytosol
   enzyme: acetaldehyde dehydrogenase, gene not recorded
   enzyme: aldehyde dehydrogenase, gene not recorded
   enzyme: acetaldehyde dehydrogenase (acylating) [Pseudomonas sp. CF600], encoded by dmpF (Q52060)
   enzyme: acetaldehyde dehydrogenase (acetylating) [Bilophila wadsworthia], encoded by adhE (HMPREF0179_00640)
   enzyme: acetaldehyde dehydrogenase [Pseudomonas putida], encoded by cmtH

Genes (20): xylE, xylF, xylJ, mhpD, cnbE, cmtF, todG, ahdF, todH, dmpG, xylK, mhpE, cmtG, todI, adhE, eutE, mhpF, ADH1, dmpF, cmtH

Identifier: PWY-5415
Pathway class: Catechol Degradation
Sub-pathways: 2-hydroxypenta-2,4-dienoate degradation; catechol degradation to 2-hydroxypentadienoate I
Expected taxonomic range: Archaea; Pseudomonadota; Actinobacteria
